3,4-dihydroxybenzoate:NADPH oxidoreductase (brominating, decarboxylating)
KEGG reaction R12018

## Equation
3,4-Dihydroxybenzoate + 2 NADPH + 2 Bromide + 2 Oxygen + 4 H+ <=> 3,5-Dibromobenzene-1,2-diol + 2 NADP+ + CO2 + 4 H2O

## Compounds
H2O (C00001, H2O)
NADPH (C00005, C21H30N7O17P3)
NADP+ (C00006, C21H29N7O17P3)
Oxygen (C00007, O2)
CO2 (C00011, CO2)
H+ (C00080, H)
3,4-Dihydroxybenzoate (C00230, C7H6O4)
Bromide (C01324, Br)
3,5-Dibromobenzene-1,2-diol (C21852, C6H4Br2O2)

## Enzymes
4-hydroxybenzoate brominase (decarboxylating) (EC 1.14.19.55)

## Comment
two-step reaction (see R12019+R12020)

## Cross-references
RHEA: 56371
